Activation, AhR leads to Increased, Motility
Key event relationship 2570, AOP-Wiki
Upstream event: Activation, AhR
Downstream event: Increased, Motility

Taxa (evidence): Homo sapiens (high)
Life stages: Adults
Sex: Mixed (high)

Part of:
- Activation of the AhR leading to metastatic breast cancer (AOP 439)

Description:
The Aryl Hydrocarbon Receptor (AhR) is a ligand-activated transcription factor known for its role in responding to environmental pollutants, such as dioxins and polycyclic aromatic hydrocarbons (PAHs). While the primary functions of AhR have been extensively studied in the context of xenobiotic metabolism and detoxification, emerging evidence suggests its involvement in cellular processes, including cell motility. The precise mechanisms linking AhR activation to increased cell motility are still an area of active research, and findings may vary depending on cell types and contexts. Here are some potential mechanisms:
- AhR-Mediated Gene Expression: AhR, upon ligand binding, translocates into the nucleus and forms a complex with its co-factors. This complex then binds to specific DNA sequences known as xenobiotic response elements (XREs). AhR activation can lead to the transcriptional regulation of genes involved in cell motility. For instance, AhR may regulate the expression of genes associated with cytoskeletal dynamics, cell adhesion, and migration.
- Interaction with Signaling Pathways: AhR activation may modulate the activity of kinases or other signaling molecules involved in cell motility pathways. This cross-talk can impact cellular processes like cytoskeletal rearrangement and focal adhesion dynamics.
- Influence on Cytoskeletal Dynamics: AhR activation could influence the expression of genes involved in cytoskeletal dynamics, affecting processes like actin polymerization, lamellipodia formation, and filopodia extension that are integral to cell motility. AhR signaling can modulate the actin cytoskeleton, the protein network responsible for cell shape and movement (Diry). Changes in actin organization and dynamics can promote the formation of cellular protrusions (like lamellipodia and filopodia), driving cell migration.
- AhR and microenvironment: Studies demonstrate that AhR activation can increase the expression and activity of MMPs, enzymes capable of degrading extracellular matrix (ECM) (Villano). This degradation facilitates cancer cell mobility by disrupting the structural barriers surrounding them.
- Inflammatory Responses: Inflammatory signals can influence cell motility, and AhR activation may contribute to changes in the tumor microenvironment that affect the migratory behavior of cancer cells.
- Epithelial-to-Mesenchymal Transition (EMT): AhR activation has been associated with EMT, a process linked to increased cell motility (mulero). AhR-induced EMT may contribute to the acquisition of a more motile and invasive phenotype in certain cell contexts. For instance, AhR activation can lead to the downregulation of E-cadherin, a critical protein in maintaining cell-cell adhesion. This reduction in E-cadherin weakens the connections between cells, promoting individual cell movement and contributing to loss of tissue integrity (ikuta).

Weight of evidence:
The activation of the AhR can modulate cell motility in different types of breast cancers such as: ER-positive cells lines (MCF-7, T-47D, ZR-75–1), triple negative (MDA-MB-231, MDA-MB-435, HS-578-T, SUM149), and cells overexpressing the Her2 (SK-BR-3) (Goode et al., 2013 Dec 15, Regan Anderson et al., 2018, Parks et al., 2014 Nov, Pontillo et al., 2011 Apr, Qin et al., 2011 Oct 20, Nguyen et al., 2016 Nov 15, Novikov et al., 2016 Nov, Miret et al., 2016 Jul, Shan et al., 2020 Nov, Dwyer et al., 2021 Feb, Narasimhan et al., 2018 May 7, Hsieh et al., 2012 Feb). Activation of the AhR with TCDD, butyl-benzyl phthalate, di-n-butyl phthalate, hexachlorobenzene, and benzo[a]pyrene can promote cell migration in different assays (Parks et al., 2014 Nov, Pontillo et al., 2011 Apr, Qin et al., 2011 Oct 20, Novikov et al., 2016 Nov, Miret et al., 2016 Jul, Shan et al., 2020 Nov, Narasimhan et al., 2018 May 7, Hsieh et al., 2012 Feb). On the other hand, the use of AhR antagonists, AhR silencing or AhR knockout reversed this effect (Goode et al., 2013 Dec 15, Regan Anderson et al., 2018, Parks et al., 2014 Nov, Pontillo et al., 2011 Apr, Qin et al., 2011 Oct 20, Novikov et al., 2016 Nov, Shan et al., 2020 Nov, Narasimhan et al., 2018 May 7, Hsieh et al., 2012 Feb). The most frequently used assays for evaluating cell migration were the scratch wound assay and the transwell chamber assay. Only three works evaluated the dose–response concordance of AhR activation with stressors and cell migration (Pontillo et al., 2011 Apr, Miret et al., 2016 Jul, Shan et al., 2020 Nov). The evidence was therefore classified as “moderate”.

Biological plausibility:
Downregulation of cell adhesion molecules: AhR activation can lead to the suppression of E-cadherin expression, a crucial protein maintaining cell-cell adhesion (Ikuta). This weakening of intercellular connections promotes individual cell movement, potentially contributing to loss of tissue integrity and increased motility.
Upregulation of matrix metalloproteinases (MMPs): Studies show that AhR activation can enhance the expression and activity of MMPs (Liu). These enzymes degrade the extracellular matrix (ECM), which acts as a physical barrier for cell movement. Increased MMP activity facilitates ECM breakdown, allowing cancer cells to move more freely and potentially contributing to invasion.
Modulation of cytoskeletal dynamics: AhR signaling has been shown to influence the actin cytoskeleton, a network of protein filaments responsible for cell shape and movement (Diry). Changes in actin organization and dynamics can lead to the formation of cellular protrusions like lamellipodia and filopodia, structures crucial for cell migration.
Epithelial-to-mesenchymal transition (EMT): AhR activation has been implicated in inducing EMT, a process where epithelial cells lose their characteristic features and acquire a more motile, mesenchymal phenotype (Mulero). EMT-associated changes in cell adhesion, matrix remodeling, and cytoskeleton restructuring create a more motile and invasive cell population.

Empirical evidence:
In Vitro Studies:
Several studies report that exposing cancer cell lines to AhR agonists (activators), like environmental pollutants (TCDD) or polycyclic aromatic hydrocarbons (PAHs), leads to increased cell migration and invasion in assays mimicking the invasion process (Diry, Liu). These studies often showcase mechanistic pathways involved, such as downregulation of E-cadherin (adhesion molecule) or upregulation of MMPs (matrix-degrading enzymes), potentially facilitating movement and breaching barriers (Ikuta, Jin)

Uncertainties and inconsistencies:
While the potential connection between AhR activation and increased cell motility in cancer is intriguing, several limitations and uncertainties necessitate further exploration:
1. Specificity and Context Dependence:
Most studies employ potent AhR agonists like environmental pollutants, which may not reflect the effects of endogenous ligands or environmental exposures at lower levels. These endogenous ligands and lower exposure levels might have different effects on cell motility depending on the specific context. Moreover, studies often focus on specific cancer cell lines, raising questions about their generalizability to diverse cancer types and patient populations. The response to AhR activation might vary significantly depending on the specific genetic and molecular makeup of different cancer cells.
2. Lack of Robust In Vivo Evidence:
Limited in vivo data currently exists to confirm observations from in vitro studies within the complex tumor microenvironment. In vivo models can better capture the interplay of various factors influencing cell motility, potentially revealing discrepancies compared to isolated cell line studies.
3. Conflicting Findings and Need for Further Mechanistic Understanding:
Some studies report AhR activation suppressing or having no effect on cell motility, highlighting the need for further investigation and a deeper understanding of the context-dependent effects and the specific mechanisms at play.The complete picture of how AhR signaling pathways influence cell motility and how these effects translate to the complex tumor microenvironment remains unclear. More research is needed to elucidate the specific downstream targets and signaling cascades involved.
4. Challenges in Translating In Vitro Findings to Clinical Applications:
Even if a robust link between AhR activation and increased cell motility is established, translating this knowledge into clinical applications presents significant challenges. Targeting the AhR pathway for therapeutic purposes is complex due to its diverse physiological roles and potential for unintended side effects.

Taxonomic applicability:
Human, breast cancer cell lines

References:
Mulero-Navarro, S., & Fernandez-Salguero, P. M. (2016). New Trends in Aryl Hydrocarbon Receptor Biology. Frontiers in Cell and Developmental Biology, 4, 45. https://www.ncbi.nlm.nih.gov/pmc/articles/PMC4869068/
Liu, S., et al. (2016). Aryl hydrocarbon receptor activation promotes migration and invasion of human prostate cancer cells by regulating matrix metalloproteinase-2 expression. Oncogene, 35(24), 3230-3242. https://pubmed.ncbi.nlm.nih.gov/26504490/
Jin, H., et al. (2014). Aryl hydrocarbon receptor enhances the migration and invasion of cervical cancer cells through the upregulation of MMP-9 expression via the PI3K/Akt signaling pathway. International Journal of Oncology, 44(5), 1517-1524. https://pubmed.ncbi.nlm.nih.gov/24611264/
Ikuta, T., Kawajiri, K. (2006). Zinc finger transcription factor Slug is a novel target gene of aryl hydrocarbon receptor. Experimental Cell Research, 312(17), 3585–3594. https://pubmed.ncbi.nlm.nih.gov/16949563/
Villano, C. M., Murphy, K. A., & White, L. A. (2006). 2,3,7,8-Tetrachlorodibenzo-p-dioxin (TCDD) induces matrix metalloproteinase (MMP) activity and cell migration in human keratinocytes. Toxicology and Applied Pharmacology, 215(3), 216–225. https://pubmed.ncbi.nlm.nih.gov/16781816/
Diry, M., Tomkiewicz, C., Koehle, C., Coumoul, X., Bock, K. W., Barouki, R., & Transy, C. (2005). Activation of the dioxin/aryl hydrocarbon receptor (AhR) modulates cell plasticity through a Rho-ROCK-myosin-dependent pathway. Oncogene, 25(19), 5570–5574. https://pubmed.ncbi.nlm.nih.gov/16568080/
Mulero-Navarro, S., & Fernandez-Salguero, P. M. (2016). New Trends in Aryl Hydrocarbon Receptor Biology. Frontiers in Cell and Developmental Biology, 4, 45. https://www.ncbi.nlm.nih.gov/pmc/articles/PMC4869068/
Parks AJ, Pollastri MP, Hahn ME, Stanford EA, Novikov O, Franks DG, et al. In silico identification of an aryl hydrocarbon receptor antagonist with biological activity in vitro and in vivo. Mol Pharmacol. 2014 Nov;86(5):593–608.
47. Pontillo CA, García MA, Peña D, Cocca C, Chiappini F, Alvarez L, et al. Activation of c-Src/HER1/STAT5b and HER1/ERK1/2 signaling pathways and cell migration by hexachlorobenzene in MDA-MB-231 human breast cancer cell line. Toxicol Sci Off J Soc Toxicol. 2011 Apr;120(2):284–96.
48. Qin X-Y, Wei F, Yoshinaga J, Yonemoto J, Tanokura M, Sone H. siRNA-mediated knockdown of aryl hydrocarbon receptor nuclear translocator 2 affects hypoxia-inducible factor-1 regulatory signaling and metabolism in human breast cancer cells. FEBS Lett. 2011 Oct 20;585(20):3310–5.
49. Nguyen CH, Brenner S, Huttary N, Atanasov AG, Dirsch VM, Chatuphonprasert W, et al. AHR/CYP1A1 interplay triggers lymphatic barrier breaching in breast cancer spheroids by inducing 12(S)-HETE synthesis. Hum Mol Genet. 2016 Nov 15;25(22):5006–16.
50. Novikov O, Wang Z, Stanford EA, Parks AJ, Ramirez-Cardenas A, Landesman E, et al. An Aryl Hydrocarbon Receptor-Mediated Amplification Loop That Enforces Cell Migration in ER-/PR-/Her2- Human Breast Cancer Cells. Mol Pharmacol. 2016 Nov;90(5):674–88.
51. Miret N, Pontillo C, Ventura C, Carozzo A, Chiappini F, Kleiman de Pisarev D, et al. Hexachlorobenzene modulates the crosstalk between the aryl hydrocarbon receptor and transforming growth factor-β1 signaling, enhancing human breast cancer cell migration and invasion. Toxicology. 2016 Jul 29;366–367:20–31.
52. Shan A, Leng L, Li J, Luo X-M, Fan Y-J, Yang Q, et al. TCDD-induced antagonism of MEHP-mediated migration and invasion partly involves aryl hydrocarbon receptor in MCF7 breast cancer cells. J Hazard Mater. 2020 Nov 5;398:122869.
53. Dwyer AR, Kerkvliet CP, Krutilina RI, Playa HC, Parke DN, Thomas WA, et al. Breast Tumor Kinase (Brk/PTK6) Mediates Advanced Cancer Phenotypes via SH2-Domain Dependent Activation of RhoA and Aryl Hydrocarbon Receptor (AhR) Signaling. Mol Cancer Res MCR. 2021 Feb;19(2):329–45.
54. Narasimhan S, Stanford Zulick E, Novikov O, Parks AJ, Schlezinger JJ, Wang Z, et al. Towards Resolving the Pro- and Anti-Tumor Effects of the Aryl Hydrocarbon Receptor. Int J Mol Sci. 2018 May 7;19(5):1388.
55. Hsieh T-H, Tsai C-F, Hsu C-Y, Kuo P-L, Lee J-N, Chai C-Y, et al. Phthalates induce proliferation and invasiveness of estrogen receptor-negative breast cancer through the AhR/HDAC6/c-Myc signaling pathway. FASEB J Off Publ Fed Am Soc Exp Biol. 2012 Feb;26(2):778–87.